GMCL2 (germ cell-less homolog 1 (Drosophila)-like)
Signalling relations curated in SPIKE. Organism: Homo sapiens.

Interacts with: GAGE8 (Y2H) [PMID 16189514]; ATXN1 (Y2H) [PMID 16713569]; GAGE2E (Y2H) [PMID 17145710]; RBFOX1 (Y2H) [PMID 16713569]; GAGE4 (Y2H) [PMID 17145710]; GAGE5 (Y2H) [PMID 16189514]